PRKCB
Organism: Homo sapiens
Modification: phosphorylation
Protein name: Protein kinase C beta type

Substrates and sites (the sources may list a subunit or partner of the modifying enzyme):
ABCB1: Ser661 [HPRD, PhosphoSite, phosphoELM]; Ser667 [HPRD, PhosphoSite, phosphoELM]; Ser671 [HPRD, PhosphoSite, phosphoELM]
ADD2: Ser713 [HPRD, PhosphoSite, phosphoELM]; Ser726 [HPRD, PhosphoSite, phosphoELM]
ADD3: Ser693 [HPRD, KEA, PhosphoSite, phosphoELM; PMID 17570479]
ADRA2A: Ser247 [HPRD, PhosphoSite, phosphoELM]
AKT1: Thr308 [HPRD, PhosphoSite, phosphoELM]; Ser473 [HPRD, PhosphoSite, phosphoELM]
ANXA1: Thr24 [phosphoELM]; Ser27 [HPRD, KEA, PhosphoSite, SIGNOR, phosphoELM; PMID 17570479, 24103589]; Ser28 [PhosphoSite, phosphoELM]
ANXA2: Ser2 [HPRD, KEA, SIGNOR; PMID 20068231, 8898866]; Ser20 [HPRD, KEA; PMID 20068231, 8898866]; Ser26 [PhosphoSite]; Ser44 [HPRD, PhosphoSite, phosphoELM]
APLP2: Thr723 [HPRD, PhosphoSite, phosphoELM]
AQP1: Thr157 [PhosphoSite, phosphoELM]; Thr239 [PhosphoSite, phosphoELM]
ASGR2: Ser12 [HPRD, PhosphoSite, phosphoELM]
ATF2: Ser121 [PhosphoSite]; Ser322 [KEA, phosphoELM; PMID 1661585, 17570479]; Ser340 [KEA, PhosphoSite, phosphoELM; PMID 1661585, 92095966]; Ser349 [KEA, phosphoELM; PMID 1661585, 17570479]; Ser367 [KEA, PhosphoSite, phosphoELM; PMID 1661585, 92095966]
BDKRB2: Ser373 [HPRD, PhosphoSite, phosphoELM]
BTK: Ser180 [HPRD, KEA, PhosphoSite, SIGNOR; PMID 11598012]
C5AR1: Ser334 [PhosphoSite, SIGNOR; PMID 17145764]
CANX: Ser583 [HPRD, PhosphoSite, phosphoELM]
CASR: Thr888 [HPRD, KEA, SIGNOR; PMID 12356761, 9694886, 12409307]; Thr898 [HPRD, PhosphoSite, phosphoELM]
CD3G: Ser148 [KEA, PhosphoSite, phosphoELM; PMID 17570479]
CD44: Ser291 [phosphoELM]
CD5: Thr434 [HPRD, KEA, PhosphoSite, SIGNOR, phosphoELM; PMID 11123317]; Thr436 [HPRD, KEA, PhosphoSite, SIGNOR, phosphoELM; PMID 11123317]
CFLAR: Ser193 [PhosphoSite, SIGNOR; PMID 19343040]
CFTR: Ser686 [HPRD, KEA, PhosphoSite, phosphoELM; PMID 17570479]; Ser790 [HPRD, KEA, PhosphoSite, phosphoELM; PMID 17570479]
CHAT: Thr255 [KEA, PhosphoSite; PMID 15381704]; Ser346 [KEA, PhosphoSite; PMID 15381704]; Ser347 [KEA, PhosphoSite; PMID 15381704]; Thr373 [HPRD, KEA, PhosphoSite, SIGNOR; PMID 15381704, 12486117]; Ser440 [KEA, PhosphoSite; PMID 15381704]; Ser464 [HPRD, KEA, PhosphoSite, SIGNOR; PMID 15381704]; Ser465 [HPRD, KEA, PhosphoSite, SIGNOR; PMID 15381704]; Ser476 [KEA, PhosphoSite; PMID 15381704]; Ser558 [HPRD, KEA, PhosphoSite, SIGNOR; PMID 15381704]; Ser594 [HPRD, KEA, PhosphoSite, SIGNOR; PMID 15381704]
CLDN1: Thr191 [PhosphoSite]
CNP: Ser9 [PhosphoSite, phosphoELM]
CREBBP: Ser437 [HPRD, PhosphoSite, phosphoELM]
CYTH1: Ser394 [HPRD, PhosphoSite, phosphoELM]; Thr395 [HPRD, PhosphoSite, phosphoELM]
CYTH2: Ser391 [HPRD, KEA; PMID 10531036]; Ser392 [HPRD, KEA, PhosphoSite, SIGNOR, phosphoELM; PMID 10531036]
DAB2: Ser24 [BEL-Large-Corpus, HPRD, KEA, PhosphoSite, SIGNOR, phosphoELM; PMID 10542228, 11812785]
DDX5: Ser557 [HPRD, phosphoELM]
EEF1A1: Ser53 [SIGNOR; PMID 20923971]; Thr432 [HPRD, KEA, PhosphoSite, phosphoELM; PMID 17570479]
EEF1A2: Ser53 [SIGNOR; PMID 20923971]
EGFR: Thr678 [HPRD, KEA, PhosphoSite, phosphoELM; PMID 17570479, 7805884]
EIF3A: Ser1364 [PhosphoSite]
EIF4E: Ser209 [HPRD, KEA, SIGNOR; PMID 8662663, 11463832, 11723111, 12897141, 9155017, 95301551, 9878069]; Ser240 [HPRD, PhosphoSite, phosphoELM]
EIF4G1: Ser1093 [PhosphoSite]
EIF6: Thr215 [HPRD, KEA; PMID 14654845]; Thr234 [HPRD, KEA, PhosphoSite; PMID 14654845]; Ser235 [PhosphoSite, SIGNOR; PMID 14654845]
EPB41: Ser312 [HPRD, KEA, PhosphoSite; PMID 15611095]; Ser369 [KEA; PMID 15611095]; Ser486 [KEA; PMID 15611095]; Ser521 [HPRD, PhosphoSite; PMID 15611095]; Ser542 [HPRD; PMID 15611095, 20068231]; Ser543 [HPRD, KEA; PMID 15611095, 20068231]; Ser578 [HPRD, KEA, PhosphoSite; PMID 15611095, 20068231]
EPHA2: Ser892 [PhosphoSite]
EWSR1: Ser266 [SIGNOR; PMID 9341188]; Ser272 [HPRD, PhosphoSite, phosphoELM]
F3: Ser285 [HPRD, PhosphoSite, phosphoELM]; Ser290 [HPRD, PhosphoSite, phosphoELM]
FCER1G: Ser69 [PhosphoSite]
FGA: Ser576 [HPRD, phosphoELM]; Ser577 [HPRD, KEA, phosphoELM; PMID 17570479]; Ser578 [HPRD, KEA, phosphoELM; PMID 17570479]; Ser618 [HPRD, KEA, PhosphoSite, phosphoELM; PMID 17570479]
FSCN1: Ser39 [HPRD, PhosphoSite, phosphoELM]
FUS: Ser257 [KEA, PhosphoSite, phosphoELM; PMID 10913197]
GABRB1: Ser434 [phosphoELM]
GABRG2: Ser406 [HPRD, phosphoELM]
GAP43: Ser41 [HPRD, KEA, SIGNOR; PMID 17570479, 2140056, 8694767]; Ser77 [HPRD, PhosphoSite]
GFAP: Ser13 [HPRD, PhosphoSite, phosphoELM]; Ser17 [HPRD, PhosphoSite, phosphoELM]; Ser38 [HPRD, KEA, PhosphoSite, phosphoELM; PMID 17570479]
GHRL: Ser41 [PhosphoSite]
GJA1: Ser368 [HPRD, KEA, PhosphoSite, SIGNOR, phosphoELM; PMID 10871288, 15534005]
GJB1: Ser229 [HPRD, KEA, PhosphoSite, phosphoELM; PMID 17570479]; Ser233 [HPRD, PhosphoSite, phosphoELM]
GNA15: Ser336 [HPRD, PhosphoSite, phosphoELM]
GNAZ: Ser16 [HPRD, PhosphoSite, phosphoELM]; Ser27 [HPRD, PhosphoSite, phosphoELM]
GRIA1: Ser859 [HPRD, PhosphoSite, phosphoELM]
GRIA4: Thr850 [HPRD, phosphoELM]; Ser862 [HPRD, PhosphoSite, phosphoELM]
GRIN1: Ser910 [HPRD, phosphoELM]; Ser911 [HPRD, PhosphoSite, phosphoELM]
GRIN2B: Ser1303 [HPRD, KEA, PhosphoSite, SIGNOR, phosphoELM; PMID 11306676, 12147342, 8940188]; Ser1323 [HPRD, KEA, PhosphoSite, SIGNOR, phosphoELM; PMID 11306676, 17570479]
GRM1: Thr695 [HPRD, phosphoELM]
GRM5: Ser840 [HPRD, KEA, SIGNOR; PMID 15894802]; Thr841 [SIGNOR; PMID 15894802]
GRN: Ser81 [PhosphoSite]
GSK3A: Ser21 [HPRD, KEA, PhosphoSite, SIGNOR, phosphoELM; PMID 11035810, 11749387, 11884598, 12054501, 18691976, 19413330, 8524413]
GSK3B: Ser9 [HPRD, PhosphoSite, Sparser, phosphoELM; PMID 24810255]
GSTP1: Ser43 [SIGNOR; PMID 15604283]; Ser185 [SIGNOR; PMID 15604283]
H3C3: Thr7 [PhosphoSite]
HABP4: Thr354 [HPRD, KEA, PhosphoSite, SIGNOR; PMID 14699138]; Thr375 [HPRD, KEA, PhosphoSite, SIGNOR; PMID 14699138]
HAND1: Ser98 [HPRD, PhosphoSite, phosphoELM]; Thr107 [HPRD, phosphoELM]; Ser109 [HPRD, phosphoELM]
HES1: Ser37 [HPRD, PhosphoSite, phosphoELM]; Ser38 [HPRD, PhosphoSite, phosphoELM]
HMGN1: Ser21 [HPRD, PhosphoSite, phosphoELM]; Ser25 [HPRD, PhosphoSite, phosphoELM]
HSPB8: Ser14 [HPRD, PhosphoSite, phosphoELM]; Thr63 [HPRD, PhosphoSite, phosphoELM]
IBTK: Ser1200 [PhosphoSite, SIGNOR; PMID 21482705]; Ser1203 [PhosphoSite, SIGNOR; PMID 21482705]
ICOSLG: Ser285 [SIGNOR; PMID 24837102]
IL2RA: Ser268 [HPRD, KEA, PhosphoSite, phosphoELM; PMID 17570479]; Thr271 [HPRD, PhosphoSite, phosphoELM]
ILF3: Ser647 [PhosphoSite, SIGNOR; PMID 20870937]; Ser651 [PhosphoSite]
INSR: Thr1375 [HPRD, PhosphoSite, phosphoELM]
IRS1: Ser323 [PhosphoSite, phosphoELM]; Ser441 [PhosphoSite]
ITGB2: Ser745 [HPRD, KEA, PhosphoSite, SIGNOR, phosphoELM; PMID 11700305]; Ser756 [HPRD, PhosphoSite, phosphoELM]; Thr758 [HPRD, KEA, PhosphoSite, SIGNOR, phosphoELM; PMID 11700305, 12682249]; Thr760 [HPRD, PhosphoSite, phosphoELM]
ITGB7: Thr783 [HPRD, KEA, PhosphoSite, SIGNOR, phosphoELM; PMID 12682249]
ITPKA: Thr311 [HPRD, KEA, PhosphoSite, phosphoELM; PMID 17570479]
KCNC4: Ser8 [KEA, PhosphoSite, phosphoELM; PMID 9649584]; Ser9 [KEA, PhosphoSite, phosphoELM; PMID 9649584]; Ser15 [KEA, PhosphoSite, SIGNOR, phosphoELM; PMID 9649584, 7993631]; Ser21 [KEA, PhosphoSite, SIGNOR, phosphoELM; PMID 9649584, 7993631]
KCNE1: Ser102 [PhosphoSite]
KIR3DL1: Ser415 [PhosphoSite, SIGNOR; PMID 17911614]
KLF5: Ser153 [HPRD, PhosphoSite, phosphoELM]
KLHL3: Ser433 [PhosphoSite, Sparser; PMID 27942049]
KRT18: Ser53 [HPRD, PhosphoSite, phosphoELM]
LASP1: Ser146 [SIGNOR; PMID 12571245]
LIN28B: Ser243 [PhosphoSite, REACH, Sparser; PMID 33107691]
LMNA: Ser5 [KEA, phosphoELM; PMID 17570479]; Thr199 [KEA, phosphoELM; PMID 17570479]; Ser403 [HPRD, KEA, PhosphoSite, phosphoELM; PMID 17570479]; Ser404 [HPRD, KEA, PhosphoSite, phosphoELM; PMID 17570479]; Thr416 [HPRD, KEA, PhosphoSite, phosphoELM; PMID 17570479]; Thr480 [KEA, phosphoELM; PMID 17570479]; Ser625 [HPRD, KEA, PhosphoSite, phosphoELM; PMID 17570479]
LMNB1: Ser395 [HPRD, KEA, PhosphoSite, SIGNOR, phosphoELM; PMID 20068231, 8034666, 8463284]; Ser396 [HPRD, PhosphoSite, phosphoELM]; Ser405 [HPRD, KEA, PhosphoSite, SIGNOR, phosphoELM; PMID 8034666, 17570479, 8463284]; Ser406 [PhosphoSite, phosphoELM]
MAPK9: Ser129 [KEA; PMID 16061178]
MAPT: Ser258 [PhosphoSite]; Ser293 [PhosphoSite]; Ser324 [PhosphoSite, SIGNOR; PMID 10090741]; Ser352 [PhosphoSite]; Ser593 [HPRD, PhosphoSite, phosphoELM]; Ser628 [HPRD, PhosphoSite]; Ser659 [HPRD, PhosphoSite]; Ser687 [HPRD, PhosphoSite, phosphoELM]
MARCKS: Ser159 [HPRD, KEA, PhosphoSite, SIGNOR, phosphoELM; PMID 11930178, 18767875, 20068231, 8557118, 11162562, 16116087, 17081983, 91317794, 8422248]; Ser163 [HPRD, KEA, PhosphoSite, SIGNOR, phosphoELM; PMID 11930178, 17287340, 18669648, 20068231, 8557118, 16116087, 17081983, 91317794, 8422248]; Ser167 [HPRD, PhosphoSite, phosphoELM]; Ser170 [HPRD, KEA, PhosphoSite, SIGNOR, phosphoELM; PMID 17287340, 17322306, 18212344, 18578522, 18669648, 18707149, 18767875, 19413330, 19651622, 19664995, 20058876, 20068231, 20166139, 11930178, 17081983, 8557118, 91317794, 8422248]
MCU: Ser92 [PhosphoSite]
MEP1B: Ser687 [HPRD, PhosphoSite, SIGNOR, phosphoELM; PMID 12941954]
MET: Ser1003 [HPRD, PhosphoSite, phosphoELM]
MFN1: Ser86 [PhosphoSite, SIGNOR; PMID 30659190]; Ser284 [PhosphoSite]; Ser290 [PhosphoSite]
MSX2: Thr135 [PhosphoSite, REACH, SIGNOR, Sparser; PMID 22633971]; Thr141 [PhosphoSite, REACH, SIGNOR, Sparser; PMID 22633971]
MYH9: Ser1916 [PhosphoSite, phosphoELM]
MYOD1: Thr115 [HPRD, PhosphoSite, phosphoELM]
NCF1: Ser303 [KEA, PhosphoSite, Reactome, SIGNOR, phosphoELM; PMID 11145703, 12056906, 8089108, 8626435, 94375440]; Ser304 [KEA, PhosphoSite, Reactome, SIGNOR, phosphoELM; PMID 11145703, 12056906, 12734380, 8089108, 8626435, 94375440]; Ser315 [KEA, PhosphoSite, SIGNOR, phosphoELM; PMID 11145703, 12056906, 8626435, 96198102]; Ser320 [KEA, PhosphoSite, Reactome, SIGNOR, phosphoELM; PMID 12056906, 8089108, 8626435, 94375440]; Ser328 [KEA, PhosphoSite, Reactome, SIGNOR, phosphoELM; PMID 12056906, 12734380, 8089108, 8626435, 94375440]; Ser359 [PhosphoSite, SIGNOR, phosphoELM; PMID 12056906]; Ser370 [PhosphoSite, SIGNOR, phosphoELM; PMID 12056906]; Ser379 [KEA, PhosphoSite, SIGNOR, phosphoELM; PMID 12056906, 94375440]
NCF4: Thr154 [HPRD, PhosphoSite, phosphoELM]
NFE2L2: Ser40 [HPRD, PhosphoSite, SIGNOR, phosphoELM; PMID 12198130]
NOS3: Thr495 [REACH, SIGNOR; PMID 24379783, 24790142]
NOX1: Thr430 [SIGNOR; PMID 25228390]
NOX5: Thr494 [PhosphoSite]; Ser498 [PhosphoSite]; Thr540 [PhosphoSite]; Ser544 [PhosphoSite]
NPM1: Ser227 [HPRD, PhosphoSite, phosphoELM]
NRGN: Ser36 [HPRD, KEA, PhosphoSite, SIGNOR, phosphoELM; PMID 8080473]
OCLN: Ser340 [HPRD, KEA, PhosphoSite, SIGNOR, phosphoELM; PMID 11502742]; Ser490 [PhosphoSite, REACH, Sparser; PMID 22438576, 34200613]
OPRD1: Ser344 [HPRD, phosphoELM]
ORAI1: Ser27 [PhosphoSite, REACH, SIGNOR; PMID 20534587, 23052215, 23890116]; Ser30 [PhosphoSite, REACH, SIGNOR; PMID 20534587, 23454861, 23890116]
OSBPL9: Ser287 [PhosphoSite, REACH; PMID 23425659]
PA2G4: Ser363 [HPRD, KEA, PhosphoSite, SIGNOR; PMID 11325528, 20068231]; Thr366 [HPRD, KEA, PhosphoSite, SIGNOR; PMID 11325528]
PAM: Ser930 [HPRD, PhosphoSite, phosphoELM]; Ser935 [HPRD, phosphoELM]
PEA15: Ser104 [HPRD, KEA, PhosphoSite, phosphoELM; PMID 17570479]
PEBP1: Ser153 [HPRD, KEA, PhosphoSite, phosphoELM; PMID 12551925, 14654844, 20068231, 20166139]
PIK3CG: Ser582 [PhosphoSite, REACH, SIGNOR, Sparser; PMID 23824069]
PLCB1: Ser887 [HPRD, PhosphoSite, phosphoELM]
PLEK: Ser113 [HPRD, PhosphoSite, phosphoELM]; Thr114 [HPRD, PhosphoSite, phosphoELM]; Ser117 [HPRD, PhosphoSite, phosphoELM]
PPARA: Ser179 [PhosphoSite]; Ser230 [PhosphoSite]
PRKAA1: Ser496 [PhosphoSite, SIGNOR; PMID 27784766]
PRKCA: Thr497 [KEA; PMID 15364915]
PRKCB: Ser16 [HPRD, KEA, SIGNOR; PMID 8327493, 2377895]; Thr17 [HPRD, KEA, PhosphoSite, SIGNOR; PMID 8327493, 2377895]; Thr634 [KEA; PMID 2377895]; Thr635 [HPRD, KEA; PMID 8327493]; Thr641 [KEA; PMID 18088087]; Thr642 [Reactome, SIGNOR; PMID 17115692]; Ser660 [HPRD, KEA, PhosphoSite; PMID 18071308]; Ser661 [Reactome, SIGNOR; PMID 10828076, 17115692]
PRKD1: Ser249 [HPRD, PhosphoSite, phosphoELM]
PSEN1: Ser346 [SIGNOR; PMID 14576165]
PTGER4: Ser259 [KEA, phosphoELM; PMID 17570479]; Ser354 [KEA, phosphoELM; PMID 17570479]; Ser430 [phosphoELM]; Thr433 [KEA, phosphoELM; PMID 17570479]; Ser460 [KEA, phosphoELM; PMID 17570479]; Ser484 [phosphoELM]
PTPN1: Ser378 [HPRD, PhosphoSite, phosphoELM]
PTPN11: Ser580 [KEA; PMID 11781100]; Ser595 [KEA; PMID 11781100]
PTPN12: Ser39 [HPRD, KEA, PhosphoSite, phosphoELM; PMID 17570479]; Ser435 [HPRD, PhosphoSite, phosphoELM]
PTPRC: Ser1009 [HPRD, PhosphoSite, phosphoELM]
RAB11A: Ser177 [PhosphoSite, SIGNOR; PMID 22188018]
RAF1: Ser497 [SIGNOR; PMID 8288587]; Ser499 [HPRD, PhosphoSite, phosphoELM]; Ser619 [SIGNOR; PMID 8288587]
RGS19: Thr201 [HPRD, PhosphoSite, phosphoELM]
RPS6KB2: Ser473 [KEA, PhosphoSite, SIGNOR, phosphoELM; PMID 12529391]
RRAD: Ser214 [HPRD, KEA, PhosphoSite, SIGNOR, phosphoELM; PMID 9677319]; Ser257 [HPRD, KEA, PhosphoSite, SIGNOR; PMID 7876254, 9677319]; Ser273 [SIGNOR; PMID 9677319]; Ser290 [HPRD, KEA, PhosphoSite, SIGNOR; PMID 9677319]; Ser299 [HPRD, KEA, PhosphoSite, SIGNOR; PMID 9677319]
SDC2: Ser187 [HPRD, KEA, PhosphoSite, SIGNOR, phosphoELM; PMID 19901323, 9244383]; Ser188 [HPRD, KEA, PhosphoSite, SIGNOR, phosphoELM; PMID 19901323, 9244383, 17570479]
SHC1: Ser139 [PhosphoSite]; Thr206 [PhosphoSite]; Ser213 [PhosphoSite]
SLC6A9: Thr19 [SIGNOR; PMID 21864610]; Ser239 [SIGNOR; PMID 21864610]; Thr276 [SIGNOR; PMID 21864610]; Thr590 [SIGNOR; PMID 21864610]; Ser625 [SIGNOR; PMID 21864610]; Ser698 [SIGNOR; PMID 21864610]
STMN1: Ser25 [HPRD, KEA, PhosphoSite, SIGNOR, phosphoELM; PMID 11135364, 16083285, 16094384, 16964243, 17081983, 8125092, 8245003, 8325880, 8376365, 94064639, 9731215, 7637391, 9271428]; Ser38 [BEL-Large-Corpus, HPRD, KEA, PhosphoSite, SIGNOR, phosphoELM; PMID 16427064, 16964243, 17081983, 8125092, 8245003, 8325880, 8325881, 8376365, 93315482, 9731215, 15212693, 7637391, 9271428]
STXBP1: Ser306 [HPRD, KEA, SIGNOR; PMID 12519779, 8631738]; Ser313 [HPRD, KEA, SIGNOR; PMID 12519779, 12950453, 8631738]
SYT6: Thr198 [PhosphoSite]; Thr283 [PhosphoSite, SIGNOR; PMID 16111671]; Thr332 [PhosphoSite]; Thr333 [PhosphoSite]; Thr417 [PhosphoSite, SIGNOR; PMID 16111671]; Thr418 [PhosphoSite, SIGNOR; PMID 16111671]
TAGLN: Ser181 [HPRD, PhosphoSite, phosphoELM]
TFEB: Ser466 [SIGNOR, Sparser; PMID 23599343, 34905649]; Ser467 [REACH, SIGNOR, Sparser; PMID 23599343, 31987928]
TFRC: Ser24 [HPRD, PhosphoSite, phosphoELM]
TNNI3: Ser42 [SIGNOR; PMID 15769444]; Ser44 [SIGNOR; PMID 15769444]; Thr143 [SIGNOR; PMID 17010989]
TOP2A: Ser29 [HPRD, KEA, PhosphoSite, SIGNOR, phosphoELM; PMID 12569090, 18691976, 19007248, 19691289, 7499337, 17081983, 96081879]; Thr1343 [BEL-Large-Corpus, HPRD, KEA, PhosphoSite, phosphoELM; PMID 11940573, 17081983, 7499337, 8939955, 9804834, 15212693]
TP73: Ser388 [PhosphoSite, SIGNOR; PMID 19158275]
TRPM8: Ser1040 [PhosphoSite]; Ser1041 [PhosphoSite]
TRPV1: Thr705 [PhosphoSite, SIGNOR; PMID 24920628]
TRPV6: Ser184 [PhosphoSite, SIGNOR; PMID 19805577]; Thr728 [PhosphoSite, SIGNOR; PMID 19805577]
TYR: Ser523 [PhosphoSite, RLIMS-P, SIGNOR; PMID 10347209]; Ser527 [PhosphoSite, RLIMS-P, SIGNOR; PMID 10347209]
VPS72: Ser132 [KEA, phosphoELM; PMID 17570479]
VTN: Ser381 [HPRD, KEA, PhosphoSite, SIGNOR; PMID 9030777]
XK: Ser63 [HPRD, phosphoELM]